Reaction: NADH + acetyl-CoA + FADH2 + (9Z)-hexadecenoyl-CoA + 3 H(+) = FAD + (9Z)-octadecenoyl-CoA + CoA + NAD(+) + H2O
Mass and charge balanced.
Compounds:
- NADH (MNXM10; chebi:57945), C21H27N7O14P2, charge -2, SMILES NC(=O)C1=CN([C@@H]2O[C@H](COP(=O)([O-])OP(=O)([O-])OC[C@H]3O[C@@H](N4C=NC5=C4N=CN=C5N)[C@H](O)[C@@H]3O)[C@@H](O)[C@H]2O)C=CC1
- acetyl-CoA (MNXM1104266; chebi:57288), C23H34N7O17P3S, charge -4, SMILES CC(=O)SCCNC(=O)CCNC(=O)[C@H](O)C(C)(C)COP(=O)([O-])OP(=O)([O-])OC[C@H]1O[C@@H](N2C=NC3=C2N=CN=C3N)[C@H](O)[C@@H]1OP(=O)([O-])[O-]
- FADH2 (MNXM1105762; chebi:58307), C27H33N9O15P2, charge -2, SMILES CC1=CC2=C(C=C1C)N(C[C@H](O)[C@H](O)[C@H](O)COP(=O)([O-])OP(=O)([O-])OC[C@H]1O[C@@H](N3C=NC4=C3N=CN=C4N)[C@H](O)[C@@H]1O)C1=C(N2)C(=O)NC(=O)N1
- (9Z)-hexadecenoyl-CoA (MNXM1364251; chebi:61540), C37H60N7O17P3S, charge -4, SMILES CCCCCC/C=C\CCCCCCCC(=O)SCCNC(=O)CCNC(=O)[C@H](O)C(C)(C)COP(=O)([O-])OP(=O)([O-])OC[C@H]1O[C@@H](N2C=NC3=C2N=CN=C3N)[C@H](O)[C@@H]1OP(=O)([O-])[O-]
- H(+) (MNXM1; mnx:PROTON), H, charge 1, SMILES [H+]
- FAD (MNXM1364149; chebi:57692), C27H33N9O15P2, charge 0, SMILES CC1=CC2=C(C=C1C)N(C[C@H](O)[C@H](O)[C@H](O)COP(=O)(O)OP(=O)(O)OC[C@H]1O[C@@H](N3C=NC4=C3N=CN=C4N)[C@H](O)[C@@H]1O)C1=NC(=O)NC(=O)C1=N2
- (9Z)-octadecenoyl-CoA (MNXM1364155; chebi:57387), C39H64N7O17P3S, charge -4, SMILES CCCCCCCC/C=C\CCCCCCCC(=O)SCCNC(=O)CCNC(=O)[C@H](O)C(C)(C)COP(=O)([O-])OP(=O)([O-])OC[C@H]1O[C@@H](N2C=NC3=C2N=CN=C3N)[C@H](O)[C@@H]1OP(=O)([O-])[O-]
- CoA (MNXM727276; chebi:57287), C21H32N7O16P3S, charge -4, SMILES CC(C)(COP(=O)([O-])OP(=O)([O-])OC[C@H]1O[C@@H](N2C=NC3=C2N=CN=C3N)[C@H](O)[C@@H]1OP(=O)([O-])[O-])[C@@H](O)C(=O)NCCC(=O)NCCS
- NAD(+) (MNXM8; chebi:57540), C21H26N7O14P2, charge -1, SMILES NC(=O)C1=CC=C[N+]([C@@H]2O[C@H](COP(=O)([O-])OP(=O)([O-])OC[C@H]3O[C@@H](N4C=NC5=C4N=CN=C5N)[C@H](O)[C@@H]3O)[C@@H](O)[C@H]2O)=C1
- H2O (WATER; mnx:WATER), H2O, charge 0, SMILES [H]O[H]

The same reaction in each source database:
- BiGG: Acetyl-CoA + Flavin adenine dinucleotide reduced + H+ + Hexadecenoyl-CoA (n-C16:1CoA) + Nicotinamide adenine dinucleotide - reduced = Coenzyme A + Flavin adenine dinucleotide oxidized + H2O H2O + Nicotinamide adenine dinucleotide + Octadecenoyl-CoA (n-C18:1CoA)

Names: FAD 14

Source identifiers: BiGG FAD_14
MetaNetX MNXR157289
